Methylglyoxal Metabolism in Escherichia coli
Subsystem of Feist2007_EcMetabol_flux2 (BioModels MODEL3023641273), a genome-scale metabolic model of Escherichia coli. It holds 8 reactions and 8 genes.

- Aminoacetone + H2O + O2 => Hydrogen peroxide + Methylglyoxal + Ammonium in the cytosol. Aminoacetoneoxygen oxidoreductase deaminating flavin containing (EC 1.4.3.21, 1.4.3.4, 1.4.3.6), no gene assigned.
- H + Methylglyoxal + Nicotinamide adenine dinucleotide phosphate reduced => Acetol + Nicotinamide adenine dinucleotide phosphate in the cytosol. aldose reductase methylglyoxal (EC 1.1.1, 1.1.1.-), encoded by dkgA or dkgB or yeaE or gpr.
- H2O + Methylglyoxal => H + D Lactate in the cytosol. glyoxalase III (EC 4.2.1.130), no gene assigned.
- H + Methylglyoxal + Nicotinamide adenine dinucleotide reduced => D Lactaldehyde + Nicotinamide adenine dinucleotide in the cytosol. D LactaldehydeNAD 1 oxidoreductase (EC 1.1.1.21), encoded by gldA.
- H + D Lactaldehyde + Nicotinamide adenine dinucleotide reduced <=> R Propane 1 2 diol + Nicotinamide adenine dinucleotide in the cytosol. lacaldehyde reductase R propane 1 2 diol forming (EC 1.1.1.77), no gene assigned.
- Reduced glutathione + Methylglyoxal => R S Lactoylglutathione in the cytosol. lactoylglutathione lyase (EC 4.4.1.5), encoded by gloA.
- H2O + R S Lactoylglutathione => Reduced glutathione + H + D Lactate in the cytosol. hydroxyacylglutathione hydrolase (EC 3.1.2.6), encoded by gloB.
- Dihydroxyacetone phosphate => Methylglyoxal + Phosphate in the cytosol. methylglyoxal synthase (EC 4.2.3.3), encoded by mgsA.

Genes: dkgA, dkgB, yeaE, gpr, gloB, gldA, gloA, mgsA